NPC1L1 (Homo sapiens): relations recorded in Comparative Toxicogenomics Database
Gene-to-gene relations here were derived automatically, often by joining two papers through a shared chemical. They need not mean that one gene acts on the other.

NPC1L1 has its expression controlled by KNG1 [PMID 23454145]; SREBF2 [PMID 28057006].
NPC1L1 has its state changed by CXCL8 [PMID 25435355, 28238931]; HSPA1A [PMID 25435355, 31730894].
NPC1L1 is affected by 7-ketocholesterol [PMID 23454145]; CGP 52608 [PMID 28238834]; aflatoxin B1 [PMID 22100608, 27153756]; aristolochic acid A [PMID 33212167]; benzo[a]pyrene [PMID 25435355]; bisphenol A [PMID 28057006, 34585602, 37701206]; butanal [PMID 26079696]; caffeine [PMID 35688186]; cyclosporin A [PMID 25064622, 25562108, 32253466]; dicrotophos [PMID 28302478]; ethylparaben [PMID 37690743]; ezetimibe [PMID 16177187, 17130282, 28057006]; methotrexate [PMID 24449571]; paracetamol [PMID 21420995, 22230336]; perfluorooctane-1-sulfonic acid [PMID 32253466]; perfluorooctanoic acid [PMID 32253466]; rotenone [PMID 23454145]; simvastatin [PMID 17980884]; stigmasterol [PMID 23454145]; valproic acid [PMID 29501571]; zoledronic acid [PMID 24714768].
NPC1L1 is in a complex with RORA.